Candidate Mus musculus genes, from OCR of the figure and alias matching: Ipp, oh, Hal

Caption: Biosynthetic pathway of PCTs in plants through the mevalonate (MVA) pathway and 2-C-methyl-D-erythritol-phosphate (MEP) pathway, showing the initial substrates, squalene synthesis, and cyclizing and rearrangement of cations that result in the diverse groups of PCTs.
Paper: State-of-the-Art and Opportunities for Bioactive Pentacyclic Triterpenes from Native Mexican Plants. Juan Antonio Alfaro-Almaguer, et al. Plants (Basel). 2022 Sep;11(17):2184. PMC9459852, F2
Pathway figure: State-of-the-Art and Opportunities for Bioactive Pentacyclic Triterpenes from Native Mexican Plants
